MNXR118509: reaction in the MetaNetX namespace

Reaction: (Z)-6'-hydroxyferulate = scopoletin
Not balanced or not checked.
Compounds:
- (Z)-6'-hydroxyferulate (MNXM114432; metacycM:CPD-15076), C10H9O5, charge -1, SMILES COC1=CC(/C=C\C(=O)[O-])=C(O)C=C1O
- scopoletin (MNXM3357; chebi:17488), C10H8O4, charge 0, SMILES COC1=C(O)C=C2OC(=O)C=CC2=C1

The same reaction in each source database:
- MetaCyc RXN-14072: (Z)-6'-hydroxyferulate => scopoletin
- ModelSEED rxn48479: (Z)-6'-hydroxyferulate = Scopoletin
